L-histidine degradation into L-glutamate in Staphylococcus aureus (strain MW2)

Class: Amino-acid degradation

Sub-pathway: N-formimidoyl-L-glutamate from L-histidine
Step 1 of 3: Histidine ammonia-lyase, gene hutH (MW0008), UniProt Q8NYY3, EC 4.3.1.3
  L-histidine = trans-urocanate + NH4(+) [RHEA:21232]
  Location: Cytoplasm
  Evidence for the pathway: by sequence model
Step 2 of 3: Urocanate hydratase, gene hutU (MW2252), UniProt P67418, EC 4.2.1.49
  4-imidazolone-5-propanoate = trans-urocanate + H2O [RHEA:13101]
  Cofactors: NAD(+)
  Location: Cytoplasm
  Evidence for the pathway: by sequence model
Step 3 of 3: Imidazolonepropionase, gene hutI (MW2251), UniProt Q8NV65, EC 3.5.2.7
  4-imidazolone-5-propanoate + H2O = N-formimidoyl-L-glutamate [RHEA:23660]
  Cofactors: Zn(2+), Fe(3+)
  Location: Cytoplasm
  Evidence for the pathway: by sequence model

Sub-pathway: L-glutamate from N-formimidoyl-L-glutamate (hydrolase route)
Step 1 of 1: Formimidoylglutamase, gene hutG (MW2254), UniProt Q8NV63, EC 3.5.3.8
  N-formimidoyl-L-glutamate + H2O = formamide + L-glutamate [RHEA:22492]
  Cofactors: Mn(2+)
  Function: Catalyzes the conversion of N-formimidoyl-L-glutamate to L-glutamate and formamide.
  Evidence for the pathway: by sequence model
